L-glutaminyl-[protein] (cpd41849) in ModelSEED biochemistry

Consumed in:
- H2O + L-glutaminyl-[protein] <=> NH3 + L-glutamyl-[protein] (rxn49064)
- Aralkylamine + L-glutaminyl-[protein] <=> NH3 + N(5)-alkyl-L-glutaminyl-[protein] (rxn51789)
- L-glutaminyl-[protein] + L-lysyl-[protein] <=> NH3 + [protein]-L-lysyl-N(6)-5-L-glutamyl-[protein] (rxn53768)
- S-Adenosyl-L-methionine + L-glutaminyl-[protein] <=> S-Adenosyl-homocysteine + H+ + N(5)-methyl-L-glutaminyl-[protein] (rxn54293)
- Serotonin + L-glutaminyl-[protein] <=> NH3 + 5-serotonyl-L-glutamyl-[protein] (rxn56111)
- Dopamine + L-glutaminyl-[protein] <=> NH3 + 5-dopaminyl-L-glutamyl-[protein] (rxn56112)
- Arterenol + L-glutaminyl-[protein] <=> NH3 + 5-(R)-noradrenalinyl-L-glutamyl-[protein] (rxn56113)
- Histamine + L-glutaminyl-[protein] <=> NH3 + 5-histaminyl-L-glutamyl-[protein] (rxn56114)